adrenal aldosterone producing adenoma
Organism: Homo sapiens
Source: CancerGeneCensus, tumour types somatic

Members (3):
ATP1A1, ATP2B3, CACNA1D